# hsa-miR-30c-2*
Organism: Homo sapiens
Identifier: MIMAT0004550

Regulation collected from pathway and interaction resources:
NFKB1 (Nuclear factor NF-kappa-B p105 subunit) induces transcription of hsa-miR-30c-2* [TransmiR; PMID 22431749, 26080425]
CEBPA (CCAAT/enhancer-binding protein alpha) induces transcription of hsa-miR-30c-2* [TransmiR; PMID 23974200]
DNMT1 (DNA (cytosine-5)-methyltransferase 1) represses transcription of hsa-miR-30c-2* [TransmiR; PMID 28222434]
EGR1 (Early growth response protein 1) regulates transcription of hsa-miR-30c-2* [TransmiR; PMID 20811575]
GATA2 (Endothelial transcription factor GATA-2) induces transcription of hsa-miR-30c-2* [TransmiR; PMID 27780851]